Reactions and enzymes of one metabolic pathway
1. dammarenediol II = (3S)-2,3-epoxy-2,3-dihydrosqualene + H2O
   enzyme: dammarenediol II synthase (EC 4.2.1.125)
   note: natural substrates
   ids: MetaCyc RXN-8885; BRENDA BR48943
2. UDP-alpha-D-glucose + ginsenoside Rd = UDP + ginsenoside Rb1
   enzyme: ginsenoside Rd glucosyltransferase (EC 2.4.1.314)
   note: natural substrates
   ids: MetaCyc RXN-8887; BRENDA BR50801
3. UDP-alpha-D-glucose + (20S)-protopanaxadiol = UDP + ginsenoside C-K
   enzyme: ginsenoside 20-O-glucosyltransferase (EC 2.4.1.363)
   note: natural substrates
   ids: MetaCyc RXN-19697; BRENDA BR52739
4. UDP-alpha-D-glucose + (20S)-protopanaxadiol = UDP + (20S)-ginsenoside Rh2
   enzyme: sterol 3beta-glucosyltransferase (EC 2.4.1.173) [Saccharomyces cerevisiae S288C ATG26; Arabidopsis thaliana UGT80A2, UGT80B1]; protopanaxadiol-type ginsenoside 3-O-glucosyltransferase (EC 2.4.1.364); NDP-glycosyltransferase (EC 2.4.1.384) [Bacillus subtilis subsp. subtilis str. 168 yjiC]
   note: natural substrates
   ids: MetaCyc RXN-19698; BRENDA BR52740
5. UDP-alpha-D-glucose + ginsenoside C-K = UDP + ginsenoside F2
   enzyme: protopanaxadiol-type ginsenoside 3-O-glucosyltransferase (EC 2.4.1.364)
   note: natural substrates
   ids: MetaCyc RXN-19696; BRENDA BR52741
6. UDP-alpha-D-glucose + ginsenoside F2 = UDP + ginsenoside Rd
   enzyme: protopanaxadiol-type ginsenoside-3-O-glucoside 2''-O-glucosyltransferase (EC 2.4.1.365)
   note: natural substrates
   ids: MetaCyc RXN-19695; BRENDA BR52743
7. UDP-alpha-D-glucose + ginsenoside F1 = UDP + (20S)-ginsenoside Rg1
   enzyme: ginsenoside F1 6-O-glucosyltransferase (EC 2.4.1.366); ginsenoside 6-O-glucosyltransferase (EC 2.4.1.367)
   note: natural substrates
   ids: MetaCyc RXN-19700; BRENDA BR52744
8. UDP-alpha-D-glucose + protopanaxatriol = UDP + ginsenoside Rh1
   enzyme: ginsenoside 6-O-glucosyltransferase (EC 2.4.1.367)
   note: natural substrates
   ids: MetaCyc RXN-19705; BRENDA BR52745,BS446370
9. UDP-alpha-D-glucose + oleanolate = UDP + oleanolate 3-O-beta-D-glucoside
   enzyme: oleanolate 3-O-glucosyltransferase (EC 2.4.1.368)
   note: natural substrates
   ids: MetaCyc RXN-19701; BRENDA BR52747
10. UDP-alpha-D-glucose + (20S)-protopanaxatriol = UDP + ginsenoside F1
   enzyme: ginsenoside 20-O-glucosyltransferase (EC 2.4.1.363); ginsenoside F1 6-O-glucosyltransferase (EC 2.4.1.366)
   note: natural substrates
   ids: MetaCyc RXN-14979; BRENDA BS448197
11. UDP-alpha-D-glucose + (20S)-ginsenoside Rg3 = ginsenoside Rd + UDP + H+
   enzyme: ginsenoside 20-O-glucosyltransferase (EC 2.4.1.363); ginsenoside F1 6-O-glucosyltransferase (EC 2.4.1.366)
   note: natural substrates
   ids: MetaCyc RXN-19704; BRENDA BS448222
12. UDP-alpha-D-glucose + ginsenoside Rh2 = UDP + ginsenoside F2
   enzyme: ginsenoside 20-O-glucosyltransferase (EC 2.4.1.363); ginsenoside F1 6-O-glucosyltransferase (EC 2.4.1.366)
   note: natural substrates
   ids: MetaCyc RXN-19703; BRENDA BS448223
13. UDP-glucose + (20S)-Ginsenoside Rh2 <=> UDP + Ginsenoside Rg3
   enzyme: protopanaxadiol-type ginsenoside-3-O-glucoside 2''-O-glucosyltransferase (EC 2.4.1.365)
   note: natural substrates
   ids: MetaCyc RXN-19699; BRENDA BR52742
14. ginsenoside Rg1 + H2O = ginsenoside F1 + D-glucose
   enzyme: no enzyme assigned; ginsenosidase type IV (EC 3.2.1.194)
   note: natural substrates
   ids: MetaCyc RXN-14582; BRENDA BS423616
15. dammarenediol-II + [reduced NADPH-hemoprotein reductase] + O2 = protopanaxadiol + [oxidized NADPH-hemoprotein reductase] + H2O
   enzyme: dammarenediol 12-hydroxylase (EC 1.14.14.120)
   note: natural substrates, generic, protein
   ids: BRENDA BR50786
16. protopanaxadiol + [reduced NADPH-hemoprotein reductase] + O2 = protopanaxatriol + [oxidized NADPH-hemoprotein reductase] + H2O
   enzyme: protopanaxadiol 6-hydroxylase (EC 1.14.14.121)
   note: natural substrates, generic, protein
   ids: BRENDA BR50787
17. beta-amyrin + 3 O2 + 3 [reduced NADPH-hemoprotein reductase] = oleanolate + 3 [oxidized NADPH-hemoprotein reductase] + 4 H2O
   enzyme: 11-oxo-beta-amyrin 30-oxidase (EC 1.14.14.115); beta-amyrin 28-monooxygenase (EC 1.14.14.126)
   note: natural substrates, generic, protein
   ids: BRENDA BR51297
18. (3S)-2,3-epoxy-2,3-dihydrosqualene = beta-amyrin
   enzyme: germanicol synthase (EC 5.4.99.34) [Arabidopsis thaliana LUP1]; beta-amyrin synthase (EC 5.4.99.39) [Arabidopsis thaliana LUP1, LUP2, BAS]; alpha-amyrin synthase (EC 5.4.99.40) [Arabidopsis thaliana LUP2]; lupeol synthase (EC 5.4.99.41) [Arabidopsis thaliana LUP1, LUP2]
   note: natural substrates
   ids: KEGG R06469; MetaCyc RXN-7570; BRENDA BR48944
19. ginsenoside Rb1 + H2O = ginsenoside Rd + D-glucopyranose
   enzyme: ginsenosidase type II (EC 3.2.1.B23); Sulfolobus solfataricus beta-glycosidase (EC 3.2.1.B26); ginsenoside Rb1 beta-glucosidase (EC 3.2.1.192); ginsenosidase type I (EC 3.2.1.193); 20-O-multi-glycoside ginsenosidase (EC 3.2.1.195)
   note: natural substrates
   ids: MetaCyc RXN-11132; BRENDA BR50699
20. ginsenoside Rb1 + H2O = gypenoside XVII + D-glucopyranose
   enzyme: ginsenosidase type III (EC 3.2.1.191); no enzyme assigned
   note: natural substrates
   ids: MetaCyc RXN-14621; BRENDA BS423597
21. ginsenoside Rd + H2O = ginsenoside 20(S)-Rg3 + D-glucopyranose
   enzyme: ginsenoside Rb1 beta-glucosidase (EC 3.2.1.192); ginsenosidase type I (EC 3.2.1.193); ginsenosidase type IV (EC 3.2.1.194); 20-O-multi-glycoside ginsenosidase (EC 3.2.1.195); ginsenosidase type II (EC 3.2.1.B23); no enzyme assigned
   note: natural substrates
   ids: MetaCyc RXN-11139; BRENDA BR50700,BS449953
22. ginsenoside Rd + H2O = ginsenoside F2 + D-glucopyranose
   enzyme: ginsenosidase type III (EC 3.2.1.191); ginsenosidase type I (EC 3.2.1.193)
   note: natural substrates
   ids: MetaCyc RXN-11133; BRENDA BS423611
23. ginsenoside 20(S)-Rg3 + H2O = ginsenoside 20(S)-Rh2 + D-glucopyranose
   enzyme: ginsenosidase type III (EC 3.2.1.191); ginsenosidase type I (EC 3.2.1.193); beta-glucosidase (EC 3.2.1.21) [Homo sapiens GBA3; Escherichia coli K-12 bglX; Arabidopsis thaliana BGLU1, BGLU2, BGLU3, BGLU4, BGLU5, BGLU6, BGLU7, BGLU8, BGLU9, BGLU10, BGLU11, BGLU12]
   note: natural substrates
   ids: MetaCyc RXN-11142; BRENDA BS409510,BS448600
Gene names in square brackets are Swiss-Prot proteins with that EC number.

Pathway: ginsenoside metabolism (BRENDA pathway; reactions matched in BKMS-react)